Relations of Homo sapiens GPHN in HumanCyc, through Pathway Commons
The pairs below are inferred automatically from reactions and complexes. Any citations are for those, not for the pair itself.

GPHN catalyses a step that follows the step catalysed by MOCS2 [PMID 9990024, 11095995, 12571226, 12732628].
GPHN catalyses a step that precedes the step catalysed by AK1 [PMID 11095995]; AK2 [PMID 5484814, 6182143, 9990024, 11095995]; AK3 [PMID 11095995]; AK4 [PMID 11095995]; AK5 [PMID 10215863, 11095995]; AK7 [PMID 11095995]; AK8 [PMID 11095995]; AMPD1 [PMID 1429593, 9857047, 9990024, 11095995]; AMPD2 [PMID 1429593, 7646062, 9857047, 9990024, 11095995, 15646034]; AMPD3 [PMID 1429593, 9857047, 9990024, 11095995]; NT5C1A [PMID 8967393, 11095995, 11133996]; NT5C1B [PMID 9990024, 11095995, 11690631, 12750059]; NT5C2 [PMID 11095995]; NT5C3A [PMID 11095995]; NT5E [PMID 11095995].